Category: Post-Traumatic Osteoporosis
Organism: Homo sapiens
Source: DisGeNet, disease

Members (59):
1. ACTG1, ADCY5, ANTXR2, ANXA2, ATIC, CA2, CALCR, CAP1, CCT2, COL1A1, COL1A2, CYP19A1, CYP24A1, ENO1, FGA, FGB, GAPDH, GORAB, GPC6, GPD2, GPX1, GSN, IDH2, IL6, IL6R, KL, LRP5, LTF, MGLL, OXCT1, P4HB, PARK7, PDLIM4, PGLS, PKM, PLEK, PNP, POMC, PRDX3, PSMA2, PSMA5, PTH, RAB7B, REN, RSU1, SOD2, TGFB1, TLN1, TNFRSF11B, TNFSF11
2. TPI1, TPM4, TUBA1B, U2AF1, VCL, VDR, WDR1, WNT1, ZDHHC13